Enzyme: ULK3 (unc-51 like kinase 3)
Species: Homo sapiens
Database: iPTMnet

Substrates (phosphorylation sites) (1):
- ULK3 (unc-51 like kinase 3): S300 (neXtProt); S350 (neXtProt); S384 (neXtProt); S464 (neXtProt); S300 (SIGNOR); S350 (SIGNOR); S384 (SIGNOR); S464 (SIGNOR); S300 (UniProt); S350 (UniProt); S384 (UniProt); S464 (UniProt); PMID 19878745, 20643644
